Insulin processing 1 (Mouse)
Organism: Mus musculus
Type: Gene Ontology causal activity model
Sourced from: gomodel:R-HSA-264876
Gene products: Cpe, Ero1b, Hsp90b1, Ins2, P4hb, Pcsk1, Pcsk2, Slc30a3, Slc30a5, Slc30a8

Activities in causal order:
1. zinc ion transmembrane transporter activity, enabled by Slc30a8 [PMID 19542200, PMID 19706465, PMID 20424817]
   ends in: secretory granule [PMID 19706465]
   occurs in: secretory granule membrane (part of secretory granule) [PMID 20424817]
   part of: insulin processing (occurs in type B pancreatic cell) [PMID 19542200, PMID 19706465]
   starts from: cytosol [PMID 19706465]
   provides input for step 13 (Ins2 zinc ion binding) [PMID 20424817]
2. disulfide oxidoreductase activity, enabled by Ero1b [PMID 20308425]
   occurs in: endoplasmic reticulum lumen [PMID 20308425]
   part of: insulin processing (occurs in type B pancreatic cell) [PMID 20308425]
   is causally upstream of, positive effect (+) step 4 (P4hb protein-disulfide reductase activity) [PMID 20308425]
3. protein folding chaperone, enabled by Hsp90b1 [PMID 30670477]
   occurs in: endoplasmic reticulum lumen [PMID 30670477]
   part of: insulin processing (occurs in type B pancreatic cell) [PMID 30670477]
   provides input for step 4 (P4hb protein-disulfide reductase activity)
4. protein-disulfide reductase activity, enabled by P4hb [PMID 31184304]
   occurs in: endoplasmic reticulum lumen [PMID 31184304]
   part of: insulin processing (occurs in type B pancreatic cell) [PMID 31184304]
   is causally upstream of, positive effect (+) step 5 (endoplasmic reticulum to Golgi vesicle-mediated transport) [PMID 31184304]
5. endoplasmic reticulum to Golgi vesicle-mediated transport
   is causally upstream of, positive effect (+) step 7 (Ins2 zinc ion binding)
6. zinc ion transmembrane transporter activity, enabled by Slc30a5 [PMID 11904301]
   occurs in: Golgi membrane [PMID 11904301]
   part of: insulin processing (occurs in type B pancreatic cell) [PMID 11904301]
   provides input for step 7 (Ins2 zinc ion binding)
7. zinc ion binding, enabled by Ins2 [PMID 35529069]
   part of: insulin processing (occurs in type B pancreatic cell) [PMID 35529069]
   is causally upstream of, positive effect (+) step 8 (Golgi to secretory granule transport)
8. Golgi to secretory granule transport
   is causally upstream of, positive effect (+) step 9 (Pcsk1 serine-type endopeptidase activity)
9. serine-type endopeptidase activity, enabled by Pcsk1 [PMID 12136131]
   occurs in: secretory granule [PMID 12136131]
   part of: insulin processing (occurs in type B pancreatic cell) [PMID 12136131]
   provides input for step 10 (Cpe metallocarboxypeptidase activity)
10. metallocarboxypeptidase activity, enabled by Cpe [PMID 9348219]
   occurs in: secretory granule [PMID 9348219]
   part of: insulin processing (occurs in type B pancreatic cell) [PMID 9348219]
   provides input for step 11 (Pcsk2 serine-type endopeptidase activity)
11. serine-type endopeptidase activity, enabled by Pcsk2 [PMID 9452465]
   occurs in: secretory granule [PMID 9452465]
   part of: insulin processing (occurs in type B pancreatic cell) [PMID 9452465]
   provides input for step 12 (Cpe metallocarboxypeptidase activity)
12. metallocarboxypeptidase activity, enabled by Cpe [PMID 9348219]
   occurs in: secretory granule [PMID 9348219]
   part of: insulin processing (occurs in type B pancreatic cell) [PMID 9348219]
   directly positively regulates (+) step 13 (Ins2 zinc ion binding)
13. zinc ion binding, enabled by Ins2 [PMID 20424817]
   part of: insulin processing (occurs in type B pancreatic cell) [PMID 20424817]
14. zinc ion transmembrane transporter activity, enabled by Slc30a3
   part of: insulin processing (occurs in type B pancreatic cell) [PMID 19492079]